Caption: The protocol of PathPred.
Paper: PathPred: an enzyme-catalyzed metabolic pathway prediction server. Yuki Moriya, et al. Nucleic Acids Res. 2010 Jul 1;38(Web Server issue):W138-W143. PMC2896155, F1
Pathway figure: The protocol of PathPred
